Relations of Homo sapiens OR2F2 in Comparative Toxicogenomics Database, through Pathway Commons

OR2F2 is affected by cadmium atom [PMID 35301059]; methotrexate [PMID 24449571].